Compound: Ethohexadiol
KEGG compound C14271
Also called: 2-Ethyl-1,3-hexanediol

Properties
- Formula: C8H18O2
- Exact mass: 146.1307
- Mol weight: 146.23

Classification
- Pesticides > Obsolete pesticides > Others > Insect repellents
- Anatomical Therapeutic Chemical (ATC) classification > P ANTIPARASITIC PRODUCTS, INSECTICIDES AND REPELLENTS > P03 ECTOPARASITICIDES, INCL. SCABICIDES, INSECTICIDES AND REPELLENTS > P03B INSECTICIDES AND REPELLENTS > P03BX Other insecticides and repellents > P03BX06 Etohexadiol

Comment
- ATC code: P03BX06

Cross-references
- CAS: 94-96-2
- PubChem: 17395271
- ChEBI: 34273
- NIKKAJI: J4.705H
